Candidate Homo sapiens genes, from OCR of the figure and alias matching: DGCR8, DROSHA, DICER1, SCPEP1

Caption: MicroRNA biogenesis and introduction of exogenous RNAi triggers. Endogenous miRNAs are usually transcribed by RNA Pol II to produce primary miRNA transcripts (pri-miRNA). Pri-miRNAs are processed in the nucleus by the Drosha/DGCR8 complex to produce precursor miRNAs (pre-miRNAs) that are subsequently exported to the cytoplasm (left panel). Cytoplasmic pre-miRNAs undergo further cleavage by Dicer, yielding a 22-nucleotide double-stranded RNA duplex that is incorporated into the RISC complex to mediate mRNA silencing. Exogenous RNAi triggers (right panel, in red) can mimic each of these stages: miR30-based shRNAs are incorporated into the pathway at the Drosha/DGCR8 processing step, stem loop shRNAs resemble pre-miRNAs and are exported to the cytoplasm, and synthetic siRNA duplexes mimic Dicer cleavage products.
Paper: Accelerating Cancer Modeling with RNAi and Nongermline Genetically Engineered Mouse Models. Geulah Livshits, et al. Cold Spring Harb Protoc. ;2013(11):10.1101/pdb.top069856 pdb.top069856. PMC4102000, FIGURE 1
Pathway figure: MicroRNA biogenesis and introduction of exogenous RNAi triggers
